2-hydroxydodecanoyl-[acyl-carrier protein] (cpd17046) in ModelSEED biochemistry

formula C12H23O2X, charge 0

Formed in:
- 0.5 O2 + Dodecanoyl-ACP <=> 2-hydroxydodecanoyl-[acyl-carrier protein] (rxn13792)
Consumed in:
- Dodecanoyl-ACP + 2-hydroxydodecanoyl-[acyl-carrier protein] + Pseudomonas aeruginosa Lipid A precursor <=> 2 ACP + Pseudomonas aeruginosa Lipid A (rxn13872)